FBXO21: pathway-derived functional interactions
Reactome functional interaction network. Organism: Homo sapiens.

- FBXO21 acts on [catalysis, same complex, shared input] UBE2A.
- FBXO21 acts on and is acted on by [catalysis, same complex, shared input] CCDC22, COMMD1, CUL1, DCUN1D3, RBX1, RPS27A, SKP1, UBA52, UBB, UBC.
- FBXO21 acts on and is acted on by [catalysis, shared input] BTRC, CCNF, DTX3L, FBXL12, FBXL13, FBXL14, FBXL15, FBXL16, FBXL18, FBXL19, FBXL20, FBXL21P, FBXL22, FBXL3, FBXL4, FBXL5, FBXL7, FBXL8, FBXO10, FBXO11, FBXO15, FBXO17, FBXO2, FBXO22, FBXO27, FBXO30, FBXO31, FBXO32, FBXO4, FBXO40, FBXO41, FBXO44, FBXO6, FBXO7, FBXO9, FBXW10, FBXW11, FBXW12, FBXW2, FBXW4, FBXW5, FBXW7, FBXW8, FBXW9, HECTD2, HERC5, HERC6, HUWE1, LMO7, LONRF1, MIB2, MYLIP, NEDD4L, RBBP6, RBCK1, RLIM, RNF114, RNF115, RNF144B, RNF19A, RNF19B, RNF213, RNF217, SIAH1, SIAH2, SKP2, SMURF2, SPSB1, TRIM21, TRIM36, TRIM69, TRIP12, UBR2, UNKL, WSB1, ZNRF1, ZNRF2.
- FBXO21 is acted on by [catalysis, inhibition, same complex, shared input] DCUN1D1, NEDD8, UBE2M.
- FBXO21 is acted on by [catalysis] COPS2, COPS3, COPS4, COPS5, COPS6, COPS7A, COPS7B, COPS8, GPS1.
- FBXO21 is functionally linked, without direction, to [same complex, shared input] CAND1.